nickel sulfate
Carassius auratus, Comparative Toxicogenomics Database, MeSH C029938

Nickel sulfate results in increased activity of protein:
- CASP3 (PMID 24394944)

Effects on cell and tissue processes:
- nickel sulfate results in increased lipid oxidation, in Liver (PMID 24394944)
- nickel sulfate results in increased positive regulation of apoptotic process, in Liver (PMID 24394944)
- nickel sulfate results in decreased positive regulation of glutathione peroxidase activity, in Liver (PMID 24394944)
- nickel sulfate results in increased positive regulation of JNK cascade, in Liver (PMID 24394944)
- nickel sulfate results in decreased positive regulation of superoxide dismutase activity, in Liver (PMID 24394944)
